Heme O biosynthesis in Acinetobacter baumannii (strain SDF)

Class: Porphyrin-containing compound metabolism

Sub-pathway: heme O from protoheme
Step 1 of 1: Protoheme IX farnesyltransferase, gene cyoE (ABSDF1571), UniProt B0VM11, EC 2.5.1.141
  heme b + (2E,6E)-farnesyl diphosphate + H2O = Fe(II)-heme o + diphosphate [RHEA:28070]
  Location: Cell inner membrane; Multi-pass membrane protein
  Function: Converts heme B (protoheme IX) to heme O by substitution of the vinyl group on carbon 2 of heme B porphyrin ring with a hydroxyethyl farnesyl side group.
  Evidence for the pathway: by sequence model
